Blood loss and development of anemia, Impaired oxygen delivery and nutrient delivery to tissue, impaired carbon dioxide and waste product removal
Key event 1132, AOP-Wiki

Level of organisation: Cellular
Component: process transport (GO:0006810), object nutrient (CHEBI:33284), action decreased
Component: process cellular detoxification (GO:1990748), action abnormal
Component: process anemia (MP:0001577), action occurrence
Upstream events: Failure in vascular repair mechanisms, Unresolved blood loss (hemorrhage)
Downstream events: Reduced fitness or even mortality, Acidosis, hypovolemic shock and organ dysfunction

Part of:
- Anticoagulant rodenticide inhibition of vitamin K epoxide reductase resulting coagulopathy and hemorrhage (AOP 187, as key event)